MNXR192938: oxazoline synthase

Reaction: a [protein]-(L-amino acyl-L-serine) (MNXM1134673) + ATP (MNXM3) = a [protein]-(S,S)-2-(C-substituted-aminomethyl)-4-acyl-2-oxazoline (MNXM1134687) + H(+) (MNXM1) + ADP (MNXM40333) + phosphate (MNXM9)
Mass and charge balanced.
Compounds:
- a [protein]-(L-amino acyl-L-serine) (MNXM1134673; metacycM:Protein-L-Amino-Acid-L-Serine), C5H7N2O3*3, charge 0, SMILES [*]N[C@@H]([*])C(=O)N[C@@H](CO)C([*])=O
- ATP (MNXM3; chebi:30616), C10H12N5O13P3, charge -4, SMILES NC1=NC=NC2=C1N=CN2[C@@H]1O[C@H](COP(=O)([O-])OP(=O)([O-])OP(=O)([O-])[O-])[C@@H](O)[C@H]1O
- a [protein]-(S,S)-2-(C-substituted-aminomethyl)-4-acyl-2-oxazoline (MNXM1134687; metacycM:Protein-Oxazoline), C5H5N2O2*3, charge 0, SMILES [*]N[C@@H]([*])C1=N[C@H](C([*])=O)CO1
- H(+) (MNXM1; mnx:PROTON), H, charge 1, SMILES [H+]
- ADP (MNXM40333; chebi:456216), C10H12N5O10P2, charge -3, SMILES NC1=NC=NC2=C1N=CN2[C@@H]1O[C@H](COP(=O)([O-])OP(=O)([O-])[O-])[C@@H](O)[C@H]1O
- phosphate (MNXM9; chebi:43474), HO4P, charge -2, SMILES [H]OP(=O)([O-])[O-]
EC numbers: 6.2.2.2 (oxazoline synthase)

The same reaction in each source database:
- MetaCyc RXN-21185: ATP + a [protein]-(L-amino acyl-L-serine) => ADP + phosphate + a [protein]-(S,S)-2-(C-substituted-aminomethyl)-4-acyl-2-oxazoline + H+
